Pathway figure: Mevalonate pathway intermediates active in feedback control
Paper: A wolf in sheep’s clothing: unmasking the lanosterol-induced degradation of HMG-CoA reductase. Hudson W. Coates, et al. J Lipid Res. 2019 Oct;60(10):1643-1645. PMC6795080, F1
Text mining of the figure suggests these Homo sapiens genes: FDFT1, DHCR24, CYP51A1, TM7SF2, LBR, MSMO1, NSDHL, HSD17B7

Caption: Mevalonate pathway intermediates active in feedback control. Accumulation of C4-dimethylated intermediates of the Bloch and Kandutsch-Russell pathways (gray box) accelerates the degradation of 3-hydroxy-3-methylglutaryl-CoA reductase (HMGCR; solid red line) and, with the exception of lanosterol, the inactivation of sterol response element binding protein-2 (SREBP-2; dashed red line). C4-dimethyl moieties and C24-saturated bonds of sterol molecules are indicated in blue and orange, respectively. Enzymes knocked out in the study by Chen et al. are indicated in green. Dashed arrows indicate multiple enzymatic steps.
